Impact of One-Carbon Metabolism-Driving Epitranscriptome as a Therapeutic Target for Gastrointestinal Cancer
Impact of One-Carbon Metabolism-Driving Epitranscriptome as a Therapeutic Target for Gastrointestinal Cancer. Yu Takeda, et al. Int J Mol Sci. 2021 Jul;22(14):7278. PMC8306097, F2

Biochemical schema of 1C metabolism. One-carbon metabolism couples with three reactions: folate cycle, methionine cycle, and transsulfuration pathway []. The folate cycle produces purines and nucleotide synthesis. The methionine cycle plays a critical role in the control of methylation of target DNA, RNA, and proteins. The transsulfuration pathway is involved in the regulation of cancer stem cells by the reduction control of cells. Polyamines control cell proliferation and differentiation in cancer stem cells. ODC, ornithine decarboxylase; SAM, S-adenosylmethionine; SAH, S-adenosylhomocysteine.
